# CadR-PbrR regulon

Organism: Sulfitobacter sp. EE-36
Source: RegPrecise 3
Regulator type: Transcription factor
Regulation mode: activator
Size: 3 genes in 1 operons
Method: comparative genomics reconstruction; positions are relative to the first gene's start codon

Regulated operons:
- EE36_00940-cadA-copG. Site: AAGCTACAGTTGCTGTAGGTC at -61 (score 4.8). Genes: EE36_00940: cation-transporting P-type ATPase; cadA (EE36_00945): Lead, cadmium, zinc and mercury transporting ATPase (EC 3.6.3.3); copG (EE36_00950): Predicted metal binding protein.

Biological process: Lead resistance; Cadmium resistance
Effector: Lead ion, (Pb2+); Cadmium, ion (Cd2+)
Regulator family: MerR
Regulator locus tag: EE36_00815
Regulog: CadR-PbrR - Rhodobacterales
